Organism: Cuscuta reflexa (Southern Asian dodder)

Sub-pathway: malonyl-CoA from acetyl-CoA
Step 1 of 1: Acetyl-coenzyme A carboxylase carboxyl transferase subunit beta, gene accD, UniProt P31562, EC 2.1.3.15
  N(6)-carboxybiotinyl-L-lysyl-[protein] + acetyl-CoA = N(6)-biotinyl-L-lysyl-[protein] + malonyl-CoA [RHEA:54728]
  Cofactors: Zn(2+)
  Location: Plastid
  Function: Component of the acetyl coenzyme A carboxylase (ACC) complex. Biotin carboxylase (BC) catalyzes the carboxylation of biotin on its carrier protein (BCCP) and then the CO(2) group is transferred by the transcarboxylase to acetyl-CoA to form malonyl-CoA.
  Evidence for the pathway: by sequence model

Pathway: malonyl-CoA biosynthesis (lipid metabolism) in Cuscuta reflexa (Southern Asian dodder).
